Schematic illustration summarizing the findings of the current work
Hypothalamic FTO upregulates BDNF to promote GnRH expression through the PI3K/Akt pathway, leading to precocious puberty. Shaolian Zang, et al. Front Endocrinol (Lausanne). 2025;16(NA). PMC12615161, F8

Schematic illustration summarizing the findings of the current work. Hypothalamic FTO and BDNF expression increased with pubertal development, whereas m6A methylation levels decreased. BDNF colocalized with GnRH in the arcuate nucleus (ARC). Epitranscriptomic sequencing of the ARC of female rats at various stages of normal development revealed that BDNF is a critical target of FTO-mediated modification. The overexpression of FTO increased BDNF expression by reducing the m6A methylation of Bdnf mRNA, thereby activating the BDNF/PI3K/Akt signaling pathway. Conversely, forced knockdown of BDNF expression reversed these changes. Moreover, the specific upregulation of FTO expression in the ARC prior to puberty led to accelerated pubertal development through stimulation of the BDNF/PI3K/Akt signaling pathway. In contrast, the inactivation of FTO resulted in delayed puberty and impaired gonadal development through inhibition of the BDNF/PI3K/Akt signaling pathway

Automatic matches of the figure's words to Homo sapiens gene names (unchecked): BDNF, GPM6A, METTL3, FTO, AKT1, AKT2, AKT3, RPS6KB1, RPS6KB2, GNRH1, GNRH2
